lysine metabolism (BRENDA pathway; reactions matched in BKMS-react)

1. N-acetyl-LL-2,6-diaminoheptanedioate + H2O = acetate + LL-2,6-diaminoheptanedioate
   enzyme: N-acetyldiaminopimelate deacetylase (EC 3.5.1.47) [Bacillus subtilis subsp. subtilis str. 168 ykuR]
   note: natural substrates
   ids: KEGG R02733; MetaCyc N-ACETYLDIAMINOPIMELATE-DEACETYLASE-RXN; BRENDA BR19248,BS116335
2. N-succinyl-LL-2,6-diaminoheptanedioate + H2O = succinate + LL-2,6-diaminoheptanedioate
   enzyme: succinyl-diaminopimelate desuccinylase (EC 3.5.1.18) [Escherichia coli K-12 dapE]
   note: natural substrates
   ids: KEGG R02734; MetaCyc SUCCDIAMINOPIMDESUCC-RXN; SABIO-RK 2621; BRENDA BR26098,BS414993
3. meso-2,6-Diaminoheptanedioate = L-lysine + CO2
   enzyme: diaminopimelate decarboxylase (EC 4.1.1.20) [Escherichia coli K-12 lysA; Arabidopsis thaliana LYSA1, LYSA2; Bacillus subtilis subsp. subtilis str. 168 lysA]
   note: natural substrates
   ids: KEGG R00451; MetaCyc DIAMINOPIMDECARB-RXN; SABIO-RK 890; BRENDA BR281,BS390203,BS416933
4. meso-2,6-diaminoheptanedioate + H2O + NADP+ = L-2-amino-6-oxoheptanedioate + NH3 + NADPH + H+
   enzyme: diaminopimelate dehydrogenase (EC 1.4.1.16)
   note: natural substrates
   ids: KEGG R02755; MetaCyc DIAMINOPIMELATE-DEHYDROGENASE-RXN; BRENDA BR36864
5. pyruvate + L-aspartate-4-semialdehyde = (2S,4S)-4-hydroxy-2,3,4,5-tetrahydrodipicolinate + H2O
   enzyme: 4-hydroxy-tetrahydrodipicolinate synthase (EC 4.3.3.7) [Escherichia coli K-12 dapA; Arabidopsis thaliana DHDPS1, DHDPS2; Bacillus subtilis subsp. subtilis str. 168 dapA]
   note: natural substrates
   ids: MetaCyc DIHYDRODIPICSYN-RXN; SABIO-RK 16203; BRENDA BR3399
6. L-erythro-3,5-diaminohexanoate + H2O + NAD+ = (S)-5-amino-3-oxohexanoate + NH3 + NADH + H+
   enzyme: L-erythro-3,5-diaminohexanoate dehydrogenase (EC 1.4.1.11)
   note: natural substrates
   ids: KEGG R03349; MetaCyc 1.4.1.11-RXN; BRENDA BR36859
7. N6-(L-1,3-dicarboxypropyl)-L-lysine + NADP+ + H2O = L-lysine + 2-oxoglutarate + NADPH + H+
   enzyme: saccharopine dehydrogenase (NADP+, L-lysine-forming) (EC 1.5.1.8) [Homo sapiens AASS; Mus musculus Aass; Arabidopsis thaliana LKR/SDH]
   note: natural substrates
   ids: KEGG R00716; MetaCyc 1.5.1.8-RXN; SABIO-RK 1088; BRENDA BR36904
8. N6-(L-1,3-dicarboxypropyl)-L-lysine + NAD+ + H2O = L-glutamate + (S)-2-amino-6-oxohexanoate + NADH + H+
   enzyme: saccharopine dehydrogenase (NAD+, L-glutamate-forming) (EC 1.5.1.9) [Homo sapiens AASS; Mus musculus Aass; Arabidopsis thaliana LKR/SDH]
   note: natural substrates
   ids: KEGG R02313; MetaCyc 1.5.1.9-RXN; SABIO-RK 2273; BRENDA BR37178,BS261177
9. N6-(L-1,3-dicarboxypropyl)-L-lysine + NAD+ + H2O = L-lysine + 2-oxoglutarate + NADH + H+
   enzyme: saccharopine dehydrogenase (NAD+, L-lysine-forming) (EC 1.5.1.7) [Saccharomyces cerevisiae S288C LYS1]; saccharopine dehydrogenase (NADP+, L-lysine-forming) (EC 1.5.1.8) [Homo sapiens AASS; Mus musculus Aass; Arabidopsis thaliana LKR/SDH]
   note: natural substrates
   ids: KEGG R00715; MetaCyc 1.5.1.7-RXN; SABIO-RK 1087; BRENDA BR37179
10. N6-(L-1,3-dicarboxypropyl)-L-lysine + NADP+ + H2O = L-glutamate + (S)-2-amino-6-oxohexanoate + NADPH + H+
   enzyme: saccharopine dehydrogenase (NADP+, L-glutamate-forming) (EC 1.5.1.10) [Saccharomyces cerevisiae S288C LYS9]
   note: natural substrates
   ids: KEGG R02315; MetaCyc RXN3O-127; BRENDA BR40355,BS287686
11. L-pipecolate + O2 = (S)-2,3,4,5-tetrahydropyridine-2-carboxylate + H2O2
   enzyme: L-pipecolate oxidase (EC 1.5.3.7) [Homo sapiens PIPOX; Mus musculus Pipox]
   note: natural substrates
   ids: KEGG R02204; MetaCyc L-PIPECOLATE-OXIDASE-RXN; SABIO-RK 2176; BRENDA BR36911,BS259362
12. (1R,2S)-1-hydroxybutane-1,2,4-tricarboxylate = (Z)-but-1-ene-1,2,4-tricarboxylate + H2O
   enzyme: methanogen homoaconitase (EC 4.2.1.114); homoaconitate hydratase (EC 4.2.1.36) [Saccharomyces cerevisiae S288C LYS4]
   note: second step of two-step reaction (see R09720, R03444+R04371); Requires a |FRAME: CPD-7| for activity. In contrast to EC 4.2.1.36, |FRAME: ENZRXN-7008|, this enzyme can catalyze both the dehydration of |FRAME: HOMO-CIT| to form |FRAME: HOMO-CIS-ACONITATE| and the subsequent hydration reaction that forms |FRAME: HOMO-I-CIT|. In addition to |FRAME: HOMO-CIS-ACONITATE|, the enzyme can also catalyze the hydration of the physiological substrates |FRAME: CPD-152| and |FRAME: CPD-301| as well as the non-physiological substrate |FRAME: CPD-10749|. |FRAME: CIS-ACONITATE|, |FRAME: THREO-DS-ISO-CITRATE| and |FRAME: CPD-10745| cannot act as substrates, and |FRAME: CPD-150| and |FRAME: CPD-149| act as inhibitors of the enzyme |CITS: [18765671]|.; natural substrates
   ids: KEGG R04371; MetaCyc HOMOACONITATE-HYDRATASE-RXN; SABIO-RK 4067; BRENDA BR416
13. (1R,2S)-1-hydroxybutane-1,2,4-tricarboxylate + NAD+ = 2-oxoadipate + CO2 + NADH + H+
   enzyme: isocitrate-homoisocitrate dehydrogenase (EC 1.1.1.286); isocitrate dehydrogenase (NADP+) (EC 1.1.1.42) [Homo sapiens IDH1, IDH2; Mus musculus Idh1, Idh2; Saccharomyces cerevisiae S288C IDP2, IDP3, IDP1; Escherichia coli K-12 icd; Arabidopsis thaliana CICDH, At5g14590, ICDH; Bacillus subtilis subsp. subtilis str. 168 icd]; homoisocitrate dehydrogenase (EC 1.1.1.87) [Saccharomyces cerevisiae S288C LYS12]
   note: two-step reaction (see R04862+R01936), reversible; natural substrates
   ids: KEGG R01934; MetaCyc RXN-7970; SABIO-RK 1988; BRENDA BR48021
14. succinyl-CoA + (S)-2,3,4,5-tetrahydropyridine-2,6-dicarboxylate + H2O = CoA + N-succinyl-L-2-amino-6-oxoheptanedioate
   enzyme: 2,3,4,5-tetrahydropyridine-2,6-dicarboxylate N-succinyltransferase (EC 2.3.1.117) [Escherichia coli K-12 dapD]
   note: natural substrates
   ids: KEGG R04365; MetaCyc TETHYDPICSUCC-RXN; BRENDA BR43980,BS456718
15. 2,3,4,5-Tetrahydrodipicolinate + Acetyl-CoA + H2O <=> N-Acetyl-L-2-amino-6-oxopimelate + CoA
   enzyme:  (EC 2.3.1); tetrahydrodipicolinate N-acetyltransferase (EC 2.3.1.89) [Bacillus subtilis subsp. subtilis str. 168 dapH]
   note: natural substrates
   ids: KEGG R04364; MetaCyc 2.3.1.89-RXN; BRENDA BR44091
16. acetyl-CoA + H2O + 2-oxoglutarate = (2R)-2-hydroxybutane-1,2,4-tricarboxylate + CoA
   enzyme: homocitrate synthase (EC 2.3.3.14) [Saccharomyces cerevisiae S288C LYS20, LYS21]
   note: natural substrates
   ids: KEGG R00271; MetaCyc HOMOCITRATE-SYNTHASE-RXN; SABIO-RK 532; BRENDA BR44122,BS321812
17. (5S)-5-amino-3-oxohexanoate + acetyl-CoA = L-3-aminobutanoyl-CoA + acetoacetate
   enzyme: 3-keto-5-aminohexanoate cleavage enzyme (EC 2.3.1.247)
   note: natural substrates
   ids: MetaCyc R125-RXN; BRENDA BR51399
18. N-succinyl-L-2,6-diaminoheptanedioate + 2-oxoglutarate = N-succinyl-L-2-amino-6-oxoheptanedioate + L-glutamate
   enzyme: succinyldiaminopimelate transaminase (EC 2.6.1.17) [Escherichia coli K-12 argD]
   note: natural substrates
   ids: KEGG R04475; MetaCyc SUCCINYLDIAMINOPIMTRANS-RXN; BRENDA BR47417
19. (R)-2-hydroxybutane-1,2,4-tricarboxylate = (Z)-but-1-ene-1,2,4-tricarboxylate + H2O
   enzyme:  (EC 4.2.1); methanogen homoaconitase (EC 4.2.1.114); homoaconitate hydratase (EC 4.2.1.36) [Saccharomyces cerevisiae S288C LYS4]; no enzyme assigned
   note: first step of two-step reaction (see R09720, R03444+R04371); natural substrates
   ids: KEGG R03444; MetaCyc RXN3O-1983; SABIO-RK 3238; BRENDA BR49014,BS1972
20. 2-oxo-6-amino-hexanoate + hydrogen peroxide = 5-aminopentanoate + H2O + CO2
   enzyme: no enzyme assigned; spontaneous reaction (EC 0.0.0.0)
   note: natural substrates
   ids: MetaCyc RXN-8243; BRENDA BR52891
21. 2-oxo-6-amino-hexanoate + D-lysine = DELTA1-piperidine 2-carboxylate
   enzyme: spontaneous reaction (EC 0.0.0.0)
   note: natural substrates
   ids: BRENDA BR52892
22. 5-acetamidopentanoate + H2O = acetate + 5-aminopentanoate
   enzyme:  (EC 3.5.1); 4-acetamidobutyrate deacetylase (EC 3.5.1.63)
   note: natural substrates
   ids: KEGG R02276; MetaCyc AMVAL-RXN; BRENDA BS189973
23. 6-N-acetyl-L-lysine + 2-oxoglutarate = 6-(N-acetylamino)-2-oxohexanoate + L-glutamate
   enzyme:  (EC 2.6.1); L-lysine 6-transaminase (EC 2.6.1.36); N6-acetyl-beta-lysine transaminase (EC 2.6.1.65); 2-aminohexanoate transaminase (EC 2.6.1.67)
   note: natural substrates
   ids: KEGG R04029; MetaCyc ACETCAPR-RXN; BRENDA BS354063
24. D-Lys + H2O + O2 = 6-amino-2-oxohexanoic acid + NH3 + H2O2
   enzyme: D-amino-acid oxidase (EC 1.4.3.3) [Homo sapiens DAO; Mus musculus Dao]
   note: This deaminating oxidation reaction is incompletely characterized |CITS: [17259313]|.; natural substrates
   ids: MetaCyc RXN-8163; SABIO-RK 7752; BRENDA BS388458
25. ATP + L-lysine + tRNALys = AMP + diphosphate + L-lysyl-tRNALys
   enzyme: lysine-tRNA ligase (EC 6.1.1.6) [Homo sapiens KARS1; Mus musculus Kars1; Saccharomyces cerevisiae S288C KRS1, MSK1; Escherichia coli K-12 lysS, lysU; Arabidopsis thaliana At3g11710, OVA5; Bacillus subtilis subsp. subtilis str. 168 lysS]
   note: natural substrates
   ids: KEGG R03658; SABIO-RK 414; BRENDA BR57
26. 2,3-dihydrodipicolinate + NADH = 2,3,4,5-tetrahydrodipicolinate + NAD+
   enzyme: 4-hydroxy-tetrahydrodipicolinate reductase (EC 1.17.1.8) [Escherichia coli K-12 dapB; Arabidopsis thaliana DAPB1, DAPB2; Bacillus subtilis subsp. subtilis str. 168 dapB]
   note: natural substrates
   ids: SABIO-RK 3914; BRENDA BS258380_WOP
27. an [amino group carrier protein]-C-terminal-gamma-(L-lysyl)-L-glutamate + 2-oxoglutarate = an [amino group carrier protein]-C-terminal-N-(1-carboxy-5-oxopentan-1-yl)-L-glutamine + L-glutamate
   enzyme: [amino group carrier protein]-gamma-(L-lysyl)-L-glutamate aminotransferase (EC 2.6.1.118)
   note: natural substrates
   ids: BRENDA BR52999
28. [amino group carrier protein]-C-terminal-gamma-(L-lysyl)-L-glutamate + H2O = [amino group carrier protein]-C-terminal-L-glutamate + L-lysine
   enzyme: [amino group carrier protein]-lysine hydrolase (EC 3.5.1.130)
   note: natural substrates
   ids: BRENDA BR52699
29. ATP + an [amino group carrier protein]-C-terminal-L-glutamate + L-2-aminoadipate = ADP + phosphate + an [amino group carrier protein]-C-terminal-N-(1,4-dicarboxybutyl)-L-glutamine
   enzyme: [amino group carrier protein]-L-2-aminoadipate ligase (EC 6.3.2.43)
   note: natural substrates
   ids: BRENDA BR50906
30. ATP + an [amino group carrier protein]-C-terminal-N-(1,4-dicarboxybutan-1-yl)-L-glutamine = ADP + phosphate + an [amino group carrier protein]-C-terminal-N-(1-carboxy-5-phosphooxy-5-oxopentan-1-yl)-L-glutamine
   enzyme: [amino group carrier protein]-L-2-aminoadipate 6-kinase (EC 2.7.2.17)
   note: natural substrates, generic
   ids: BRENDA BR53029
31. LL-2,6-diaminoheptanedioate = meso-diaminoheptanedioate
   enzyme: amino-acid racemase (EC 5.1.1.10) [Escherichia coli K-12 ygeA; Bacillus subtilis subsp. subtilis str. 168 racX]; diaminopimelate epimerase (EC 5.1.1.7) [Escherichia coli K-12 dapF; Arabidopsis thaliana DAPF; Bacillus subtilis subsp. subtilis str. 168 dapF]
   note: natural substrates
   ids: KEGG R02735; MetaCyc DIAMINOPIMEPIM-RXN; SABIO-RK 2622; BRENDA BR175
32. LL-2,6-diaminoheptanedioate + 2-oxoglutarate = (S)-2,3,4,5-tetrahydropyridine-2,6-dicarboxylate + L-glutamate + H2O
   enzyme: LL-diaminopimelate aminotransferase (EC 2.6.1.83) [Arabidopsis thaliana DAP]
   note: natural substrates
   ids: KEGG R07613; MetaCyc RXN-7737; SABIO-RK 12290; BRENDA BR48748,BS424856
33. L-lysine = D-lysine
   enzyme: alanine racemase (EC 5.1.1.1) [Escherichia coli K-12 alr, dadX; Bacillus subtilis subsp. subtilis str. 168 alr1, alr2]; amino-acid racemase (EC 5.1.1.10) [Escherichia coli K-12 ygeA; Bacillus subtilis subsp. subtilis str. 168 racX]; lysine racemase (EC 5.1.1.5); arginine racemase (EC 5.1.1.9)
   note: natural substrates
   ids: KEGG R00460; MetaCyc LYSINE-RACEMASE-RXN; BRENDA BR173
34. L-lysine = (3S)-3,6-diaminohexanoate
   enzyme: lysine 2,3-aminomutase (EC 5.4.3.2) [Bacillus subtilis subsp. subtilis str. 168 kamA]
   note: radical intermediate; natural substrates
   ids: KEGG R00461; MetaCyc LYSINE-23-AMINOMUTASE-RXN; BRENDA BR26
35. L-lysine + O2 + H2O = 6-amino-2-oxohexanoate + NH3 + H2O2
   enzyme: L-lysine oxidase (EC 1.4.3.14); L-amino-acid oxidase (EC 1.4.3.2) [Homo sapiens IL4I1; Mus musculus Il4i1; Bacillus subtilis subsp. subtilis str. 168 yobN]; L-arginine oxidase (EC 1.4.3.25) [Homo sapiens IL4I1; Mus musculus Il4i1]; lysine 2-monooxygenase (EC 1.13.12.2)
   note: natural substrates
   ids: KEGG R00447; MetaCyc L-LYSINE-OXIDASE-RXN; SABIO-RK 887; BRENDA BR36876
36. L-lysine + O2 = 5-aminopentanamide + CO2 + H2O
   enzyme: lysine 2-monooxygenase (EC 1.13.12.2)
   note: natural substrates
   ids: KEGG R00449; MetaCyc LYSINE-2-MONOOXYGENASE-RXN; BRENDA BR40522
37. L-lysine + 2-oxoglutarate = (S)-2-amino-6-oxohexanoate + L-glutamate
   enzyme: 4-aminobutyrate-2-oxoglutarate transaminase (EC 2.6.1.19) [Homo sapiens ABAT; Mus musculus Abat; Saccharomyces cerevisiae S288C UGA1; Escherichia coli K-12 gabT, puuE; Bacillus subtilis subsp. subtilis str. 168 gabT]; L-lysine 6-transaminase (EC 2.6.1.36)
   note: natural substrates
   ids: KEGG R00457; MetaCyc L-LYSINE-AMINOTRANSFERASE-RXN; SABIO-RK 894; BRENDA BR47436,BS354059
38. L-lysine = cadaverine + CO2
   enzyme: ornithine decarboxylase (EC 4.1.1.17) [Homo sapiens ODC1; Mus musculus Odc1; Saccharomyces cerevisiae S288C SPE1; Escherichia coli K-12 speC, speF]; lysine decarboxylase (EC 4.1.1.18) [Escherichia coli K-12 ldcC, cadA]; arginine decarboxylase (EC 4.1.1.19) [Escherichia coli K-12 adiA, speA; Arabidopsis thaliana ADC1, ADC2; Bacillus subtilis subsp. subtilis str. 168 speA]; adenosylmethionine decarboxylase (EC 4.1.1.50) [Homo sapiens AMD1; Mus musculus Amd1, Amd2; Saccharomyces cerevisiae S288C SPE2; Escherichia coli K-12 speD; Arabidopsis thaliana SAMDC1, SAMDC2, SAMDC3, SAMDC4; Bacillus subtilis subsp. subtilis str. 168 speH]; diaminobutyrate decarboxylase (EC 4.1.1.86); lysine/ornithine carboxy-lyase (EC 4.1.1.B12)
   note: natural substrates
   ids: KEGG R00462; MetaCyc LYSDECARBOX-RXN; SABIO-RK 899; BRENDA BR6435
39. L-2-Amino-6-oxoheptanedioate <=> 2,3,4,5-Tetrahydrodipicolinate + H2O
   enzyme:  (EC SPONTANEOUS); spontaneous reaction (EC 0.0.0.0);  (EC 3.5.99)
   note: non-enzymatic; natural substrates
   ids: KEGG R04336; MetaCyc RXN-4821; BRENDA BR52889
40. L-2-aminoadipate + 2-oxoglutarate = 2-oxoadipate + L-glutamate
   enzyme: aspartate transaminase (EC 2.6.1.1) [Homo sapiens GOT1L1, GOT1, GOT2; Mus musculus Got1l1, Got1, Got2; Saccharomyces cerevisiae S288C AAT2, AAT1; Escherichia coli K-12 aspC; Arabidopsis thaliana ASP1, ASP2, ASP3, ASP4, ASP5, PAT; Bacillus subtilis subsp. subtilis str. 168 aspB, yhdR]; 2-aminoadipate transaminase (EC 2.6.1.39) [Homo sapiens AADAT; Mus musculus Aadat; Saccharomyces cerevisiae S288C ARO8]; aromatic-amino-acid transaminase (EC 2.6.1.57) [Saccharomyces cerevisiae S288C ARO8, ARO9; Escherichia coli K-12 tyrB]; kynurenine-oxoglutarate transaminase (EC 2.6.1.7) [Homo sapiens AADAT, GOT2, KYAT1, KYAT3; Mus musculus Aadat, Got2, Kyat1, Kyat3; Saccharomyces cerevisiae S288C ARO9, BNA3]
   note: natural substrates
   ids: KEGG R01939; MetaCyc 2-AMINOADIPATE-AMINOTRANSFERASE-RXN; SABIO-RK 1992; BRENDA BR47689,BS356308
41. 5-aminopentanoate + 2-oxoglutarate = 5-oxopentanoate + L-glutamate
   enzyme: beta-alanine—2-oxoglutarate transaminase (EC 2.6.1.120); 4-aminobutyrate-2-oxoglutarate transaminase (EC 2.6.1.19) [Homo sapiens ABAT; Mus musculus Abat; Saccharomyces cerevisiae S288C UGA1; Escherichia coli K-12 gabT, puuE; Bacillus subtilis subsp. subtilis str. 168 gabT]; alanine transaminase (EC 2.6.1.2) [Homo sapiens GPT, GPT2; Mus musculus Gpt, Gpt2; Saccharomyces cerevisiae S288C ALT1; Escherichia coli K-12 alaA, alaC; Arabidopsis thaliana ALAAT1, ALAAT2, GGAT1, GGAT2]; 5-aminovalerate transaminase (EC 2.6.1.48) [Escherichia coli K-12 gabT]
   note: natural substrates
   ids: KEGG R02274; MetaCyc VAGL-RXN; BRENDA BR47695
42. (S)-2-amino-6-oxohexanoate + NADP+ + H2O = L-2-aminoadipate + NADPH + H+
   enzyme: L-aminoadipate-semialdehyde dehydrogenase (EC 1.2.1.31) [Homo sapiens ALDH7A1; Mus musculus Aldh7a1; Saccharomyces cerevisiae S288C LYS2]
   note: NAD+ (see R03102)   two-step reaction (see R02317+R11232); natural substrates
   ids: KEGG R03103; MetaCyc 1.2.1.31-RXN; SABIO-RK 2941; BRENDA BR29399,BS460135,BS460773
43. (S)-2,3,4,5-Tetrahydropyridine-2-carboxylate + NAD+ + 2 H2O <=> L-2-Aminoadipate + NADH + H+
   enzyme: L-aminoadipate-semialdehyde dehydrogenase (EC 1.2.1.31) [Homo sapiens ALDH7A1; Mus musculus Aldh7a1; Saccharomyces cerevisiae S288C LYS2]; no enzyme assigned
   note: natural substrates
   ids: MetaCyc RXN-10855_WOP,RXN-8162; BRENDA BS189205,BS451452
44. an [amino group carrier protein]-C-terminal-N-(1-carboxy-5-oxopentan-1-yl)-L-glutamine + phosphate + NADP+ = an [amino group carrier protein]-C-terminal-N-(1-carboxy-5-phosphooxy-5-oxopentan-1-yl)-L-glutamine + NADPH + H+
   enzyme: [amino group carrier protein]-6-phospho-L-2-aminoadipate reductase (EC 1.2.1.103)
   note: natural substrates
   ids: BRENDA BR52965
45. (S)-2,3,4,5-tetrahydropyridine-2,6-dicarboxylate + NADP+ + H2O = (2S,4S)-4-hydroxy-2,3,4,5-tetrahydrodipicolinate + NADPH + H+
   enzyme: 4-hydroxy-tetrahydrodipicolinate reductase (EC 1.17.1.8) [Escherichia coli K-12 dapB; Arabidopsis thaliana DAPB1, DAPB2; Bacillus subtilis subsp. subtilis str. 168 dapB]
   note: NAD+ (see R04198); Studies of the enzyme from the bacterium |FRAME: TAX-562| have shown that the enzyme accepts |FRAME: CPD-14443| and not |FRAME: 2-3-DIHYDRODIPICOLINATE| as originally thought |CITS: [20503968]|.; natural substrates
   ids: KEGG R04199; MetaCyc RXN-14014; BRENDA BR36807
46. (3S)-3,6-diaminohexanoate = (3S,5S)-3,5-diaminohexanoate
   enzyme: lysine 5,6-aminomutase (EC 5.4.3.3)
   note: natural substrates
   ids: KEGG R03275; MetaCyc BETA-LYSINE-56-AMINOMUTASE-RXN; BRENDA BR27
47. 5-aminopentanamide + H2O = 5-aminopentanoate + NH3
   enzyme: 5-aminopentanamidase (EC 3.5.1.30)
   note: natural substrates
   ids: KEGG R02273; MetaCyc 5-AMINOPENTANAMIDASE-RXN; BRENDA BR19244
48. 5-oxopentanoate + NADP+ + H2O = glutarate + NADPH + H+
   enzyme:  (EC 1.2.1); glutarate-semialdehyde dehydrogenase (EC 1.2.1.20)
   note: natural substrates
   ids: MetaCyc RXN-8182; BRENDA BR29392
Gene names in square brackets are Swiss-Prot proteins with that EC number.